S-adenosyl-L-methionine biosynthesis in Acetivibrio thermocellus (strain ATCC 27405 / DSM 1237 / JCM 9322 / NBRC 103400 / NCIMB 10682 / NRRL B-4536 / VPI 7372) (Clostridium thermocellum)

Class: Amino-acid biosynthesis

Sub-pathway: S-adenosyl-L-methionine from L-methionine
Step 1 of 1: S-adenosylmethionine synthase, gene metK (Cthe_2251), UniProt A3DHM4, EC 2.5.1.6
  L-methionine + ATP + H2O = S-adenosyl-L-methionine + phosphate + diphosphate [RHEA:21080]
  Cofactors: Mg(2+), K(+)
  Location: Cytoplasm
  Evidence for the pathway: by sequence model
